Reaction catalysed:
- an alditol + NAD(+) = an aldose + NADH + H(+)
- an alditol + NADP(+) = an aldose + NADPH + H(+)
Rhea reactions: an alditol + NAD(+) = an aldose + NADH + H(+) (RHEA:12785); an alditol + NADP(+) = an aldose + NADPH + H(+) (RHEA:12789); L-arabinitol + NAD(+) = L-arabinose + NADH + H(+) (RHEA:25225); L-arabinitol + NADP(+) = L-arabinose + NADPH + H(+) (RHEA:25229); galactitol + NAD(+) = D-galactose + NADH + H(+) (RHEA:37963); galactitol + NADP(+) = D-galactose + NADPH + H(+) (RHEA:37967)

Swiss-Prot proteins (17 in 12 organisms):
- Bos taurus (Bovine): AKR1B1 (P16116)
- Cricetulus griseus (Chinese hamster) (Cricetulus barabensis griseus): AKR1B8 (O08782)
- Dictyostelium discoideum (Social amoeba): alrA (Q6IMN8), alrB (Q54NZ7), alrC (Q55FL3)
- Drosophila melanogaster (Fruit fly): Ar1 (M9PF61)
- Encephalitozoon cuniculi (strain GB-M1) (Microsporidian parasite): ECU01_0970 (Q8SSK6)
- Homo sapiens (Human): AKR1B1 (P15121)
- Hordeum vulgare (Barley): P23901
- Mus musculus (Mouse): Akr1b7 (P21300), Akr1b8 (P45377), Akr1b1 (P45376)
- Oryctolagus cuniculus (Rabbit): AKR1B1 (P15122)
- Rattus norvegicus (Rat): Akr1b7 (Q5RJP0), Akr1b1 (P07943)
- Saccharomyces cerevisiae (strain ATCC 204508 / S288c) (Baker's yeast): GRE3 (P38715)
- Sus scrofa (Pig): AKR1B1 (P80276)

This is EC 1.1.1.21, aldose reductase.
Other names: aldehyde reductase; polyol dehydrogenase (NADP(+))
Class: Oxidoreductases (EC 1.-.-.-) > Acting on the CH-OH group of donors (EC 1.1.-.-) > With NAD(+) or NADP(+) as acceptor (EC 1.1.1.-)
Comments:
- Wide specificity.
- Formerly EC 1.1.1.139.
